LiuR regulon
Azospirillum sp. B510, RegPrecise 3

Biological process: Branched-chain amino acid degradation
Regulator family: MerR
Regulator locus tag: AZL_c00460, AZL_012730
Regulog: LiuR - Rhodospirillales
Regulator type: Transcription factor
Regulation mode: repressor
Size: 10 genes in 3 operons
Method: comparative genomics reconstruction; positions are relative to the first gene's start codon

Regulated operons:
- liuR-acdA-acdB-acdH. Sites: CCTTACCTTTACGTAAAC at -39 (score 5.7); CTTTACGTAAACGTCAGG at -33 (score 5.5). Genes: liuR (AZL_c00460): Predicted transcriptional regulator LiuR of leucine degradation pathway, MerR family; acdA (AZL_c00470): 3-ketoacyl-CoA thiolase (EC 2.3.1.16) @ Acetyl-CoA acetyltransferase (EC 2.3.1.9); acdB (AZL_c00480): Enoyl-CoA hydratase (EC 4.2.1.17) / 3,2-trans-enoyl-CoA isomerase (EC 5.3.3.8) / 3-hydroxyacyl-CoA dehydrogenase (EC 1.1.1.35); acdH (AZL_c00490): Acyl-CoA dehydrogenase (EC 1.3.99.3).
- fadD-liuR-AZL_012720-etfB-etfA. Sites: CATTACGTTTACGTCAAC at -133 (score 5.7); GTTTACGTCAACGTCATA at -127 (score 5.2). Genes: fadD (AZL_012740): Long-chain-fatty-acid--CoA ligase (EC 6.2.1.3); liuR (AZL_012730): Predicted transcriptional regulator LiuR of leucine degradation pathway, MerR family; AZL_012720: hypothetical protein; etfB (AZL_012710): Electron transfer flavoprotein, beta subunit; etfA (AZL_012700): Electron transfer flavoprotein, alpha subunit.
- fadL. Site: CTTTACGTAAGCGTCAAT at -60 (score 5.2). Genes: fadL (AZL_009620): Long-chain fatty acid transport protein.
